Reaction: 2-deoxy-alpha-D-ribose 1-phosphate (MNXM1108138) + a purine nucleobase (MNXM79744) = a 2'-deoxyribonucleoside (MNXM734511) + phosphate (MNXM9)
Not balanced or not checked.
Compounds:
- 2-deoxy-alpha-D-ribose 1-phosphate (MNXM1108138; chebi:57259), C5H9O7P, charge -2, SMILES O=P([O-])([O-])O[C@@H]1C[C@H](O)[C@@H](CO)O1
- a purine nucleobase (MNXM79744; chebi:26386), C5H3N4*2, charge 0, SMILES [*]C1=NC2=C(N=CN2)C(=[*])N1
- a 2'-deoxyribonucleoside (MNXM734511; chebi:18274), C5H9O3*, charge 0, SMILES [*][C@H]1C[C@H](O)[C@@H](CO)O1
- phosphate (MNXM9; chebi:43474), HO4P, charge -2, SMILES [H]OP(=O)([O-])[O-]

The same reaction in each source database:
- MetaCyc: a purine 2'-deoxyribonucleoside + phosphate <=> a purine base + 2-deoxy-alpha-D-ribose 1-phosphate

Names: purine-nucleoside phosphorylase
EC numbers: 2.4.2.1 (purine-nucleoside phosphorylase)
Source identifiers: MetaCyc RXN-14029
MetaNetX MNXR118491
